L-alanine biosynthesis III

Source: MetaCyc pathway diagram

Identifier: PWY0-1021

Processes:
1. cys + an [L-cysteine desulfurase]-L-cysteine => an [L-cysteine desulfurase]-S-sulfanyl-L-cysteine + ala
   catalysed by: IscS; NFS1
